1-nitropyrene-9,10-oxide
Cricetulus griseus, Comparative Toxicogenomics Database, MeSH C057067

1-nitropyrene-9,10-oxide results in increased mutagenesis of gene:
- HPRT1 (PMID 15750348)
